Regulator: ABI1
Type: protein
Organism: Homo sapiens
Identifier: Q8IZP0
Protein name: Abl interactor 1

Targets:
1. ABI1 up-regulates ABL1 by binding. PMID 9010225
2. ABI1 up-regulates CBL by binding. PMID 17395426
3. ABI1 is a component of WAVE complex (complex). PMID 15070726
4. ABI1 is a component of WRC complex (complex). PMID 21107423